Synthesis of EPO(29–77)
The Winding Pathway to Erythropoietin Along the Chemistry–Biology Frontier: A Success At Last. Rebecca M. Wilson, et al. Angew Chem Int Ed Engl. ;52(30):7646-7665. PMC4729195, SF17
